adenosine 5'-phosphoramidate biosynthesis (MetaCyc pathway; reactions matched in BKMS-react)

1. adenylyl sulfate + NH3 = adenosine 5'-phosphoramidate + sulfate
   enzyme: adenylylsulfate-ammonia adenylyltransferase (EC 2.7.7.51) [Homo sapiens FHIT; Mus musculus Fhit; Arabidopsis thaliana FHIT]
   note: natural substrates
   ids: KEGG R01619; MetaCyc 2.7.7.51-RXN; BRENDA BR47893
Gene names in square brackets are Swiss-Prot proteins with that EC number.